Regulated entity: HIRA complex 1
Type: complex
Organism: Homo sapiens
Identifier: SIGNOR-C461
Members: HIRA, UBN1, CABIN1

Curated causal relations that act on it:
- CABIN1 (Calcineurin-binding protein cabin-1) is a component of HIRA complex 1 (complex).
  Evidence (PMID 30285846; Homo sapiens): H3.3 is an ancient and conserved H3 variant and plays essential roles in transcriptional regulation. HIRA complex, which is composed of HIRA, UBN1 or UBN2, and Cabin1, is a H3.3 specific chaperone complex. In this study, we demonstrate that the UBN1 or UBN2 subunit is mainly responsible for specific recognition and direct binding of H3.3 by the HIRA complex.
- HIRA (Protein HIRA) is a component of HIRA complex 1 (complex).
  Evidence (PMID 30285846; Homo sapiens): H3.3 is an ancient and conserved H3 variant and plays essential roles in transcriptional regulation. HIRA complex, which is composed of HIRA, UBN1 or UBN2, and Cabin1, is a H3.3 specific chaperone complex. In this study, we demonstrate that the UBN1 or UBN2 subunit is mainly responsible for specific recognition and direct binding of H3.3 by the HIRA complex.
- UBN1 (Ubinuclein-1) is a component of HIRA complex 1 (complex).
  Evidence (PMID 30285846; Homo sapiens): H3.3 is an ancient and conserved H3 variant and plays essential roles in transcriptional regulation. HIRA complex, which is composed of HIRA, UBN1 or UBN2, and Cabin1, is a H3.3 specific chaperone complex. In this study, we demonstrate that the UBN1 or UBN2 subunit is mainly responsible for specific recognition and direct binding of H3.3 by the HIRA complex.